# atrolysin F
EC 3.4.24.45
Class: Hydrolases > Acting on peptide bonds (peptidases) > Metalloendopeptidases
Also called: Crotalus atrox metalloendopeptidase; hemorrhagic toxin f; Crotalus atrox metalloendopeptidase f

[Reaction]
- Cleavage of Val2!Asn, Gln4!His, Leu6!Cys, His10!Leu, Ala14!Leu and Tyr16!Leu bonds in insulin B chain

[Comment]
- A 64 kDa hemorrhagic endopeptidase from the venom of the western diamondback rattlesnake (Crotalus atrox) that digests the gamma chain of fibrinogen. Immunologically distinct from EC 3.4.24.1, atrolysin A.

[History]
- EC 3.4.24.45 created 1992

[References]
- Nikai T et al. Isolation and biochemical characterization of hemorrhagic toxin f from the venom of Crotalus atrox (western diamondback rattlesnake). Arch Biochem Biophys 231:309-19 (1984) PMID:6375570
